Reaction: trans-3-Hexenoyl-CoA <-> trans-Hex-2-enoyl-CoA (SABIO-RK)
MetaNetX Reaction: MNXR128389
Rhea Reaction: 45738 45737 45736 45739

Rattus norvegicus: Transposing C=C Bonds (EC 5.3.3), Acadm (P08503). Source: Intrinsic isomerase activity of medium-chain acyl-CoA dehydrogenase (PMID 15850406).
  trans-3-Hexenoyl-CoA => trans-Hex-2-enoyl-CoA; recombinant; pH 7.5, 25 °C; Vmax 0.00075 ± 5e-05 mol s^-1 g^-1, Km(trans-3-Hexenoyl-CoA) 1.5e-05 ± 3e-06 M, concentration(trans-3-Hexenoyl-CoA) 0 to 5e-05 M, kcat/Km(trans-3-Hexenoyl-CoA) 2100 M^-1 s^-1, kcat 0.032 ± 0.002 s^-1
  trans-3-Hexenoyl-CoA => trans-Hex-2-enoyl-CoA; Km(trans-3-Hexenoyl-CoA) 2.3e-05 ± 2e-06 M, kcat/Km(trans-3-Hexenoyl-CoA) 570 M^-1 s^-1, Vmax 0.0003 ± 1.667e-05 mol s^-1 g^-1, concentration(trans-3-Hexenoyl-CoA) 0 to 5e-05 M, kcat 0.013 ± 0.001 s^-1
Rattus norvegicus: dodecenoyl-CoA isomerase (EC 5.3.3.8).
  trans-3-Hexenoyl-CoA => trans-Hex-2-enoyl-CoA; rate law Michaelis-Menten; recombinant; pH 7.5, 25 °C; concentration(trans-3-Hexenoyl-CoA) 2.5e-05 to 0.0002 M, kcat 160 ± 25 s^-1, Km(trans-3-Hexenoyl-CoA) 4.8e-05 ± 1.6e-05 M, Vmax 0.005333 ± 0.0008333 mol s^-1 g^-1
  trans-3-Hexenoyl-CoA => trans-Hex-2-enoyl-CoA; rate law Michaelis-Menten; recombinant; pH 7.5, 25 °C; Km(trans-3-Hexenoyl-CoA) 8.1e-05 M, Vmax 0.004867 mol s^-1 g^-1, concentration(trans-3-Hexenoyl-CoA) 2.5e-05 to 0.0002 M, concentration(unknown compound) 0.0001 mg/ml, specific enz. activity 0.00335 mol s^-1 g^-1
Rattus norvegicus: dodecenoyl-CoA isomerase (EC 5.3.3.8), Ehhadh (P07896). Source: Functional characterization of Delta3,Delta2-enoyl-CoA isomerases from rat liver (PMID 11781327).
  trans-3-Hexenoyl-CoA => trans-Hex-2-enoyl-CoA; tissue liver; rate law Michaelis-Menten; pH 8, 25 °C; Km(trans-3-Hexenoyl-CoA) 3.8e-05 ± 1.3e-06 M, kcat/Km(trans-3-Hexenoyl-CoA) 4.7e+04 M^-1 s^-1, kcat 1.8 ± 0.039 s^-1
Rattus norvegicus: dodecenoyl-CoA isomerase (EC 5.3.3.8), Eci1 (P23965). Source: Functional characterization of Delta3,Delta2-enoyl-CoA isomerases from rat liver (PMID 11781327).
  trans-3-Hexenoyl-CoA => trans-Hex-2-enoyl-CoA; tissue liver; rate law Michaelis-Menten; pH 8, 25 °C; kcat/Km(trans-3-Hexenoyl-CoA) 5.7e+05 M^-1 s^-1, Km(trans-3-Hexenoyl-CoA) 0.00047 ± 4e-05 M, kcat 270 ± 16 s^-1
Rattus norvegicus: dodecenoyl-CoA isomerase (EC 5.3.3.8), Eci2 (Q5XIC0). Source: Functional characterization of Delta3,Delta2-enoyl-CoA isomerases from rat liver (PMID 11781327).
  trans-3-Hexenoyl-CoA => trans-Hex-2-enoyl-CoA; tissue liver; rate law Michaelis-Menten; pH 8, 25 °C; Km(trans-3-Hexenoyl-CoA) 0.0016 ± 7.9e-05 M, kcat/Km(trans-3-Hexenoyl-CoA) 6.3e+04 M^-1 s^-1, kcat 100 ± 39 s^-1
Also curated for: Rattus norvegicus EC 5.3.3.8 dodecenoyl-CoA isomerase (PMID 12356468); Rattus norvegicus EC 5.3.3.8 dodecenoyl-CoA isomerase (PMID 16952422).